cefodizime
organism not stated, Comparative Toxicogenomics Database, MeSH C033356

Effects on cell and tissue processes:
- cefodizime results in increased cell population proliferation, in Lymphocytes (PMID 8875279)
